Organism: Homo sapiens

Regulation collected from pathway and interaction resources:
1. TRIM28 (Transcription intermediary factor 1-beta) regulates transcription of [this gene product] [PAZAR; PMID 17542650]
2. Binding partners, no direction known: ATXN1 [HPRD, HuRI, IntAct, Lit-BM-17, SPIKE; PMID 16713569, 25416956, 32296183, 32814053, 17145710]; BANP [HINT, IntAct; PMID 26871637, 25416956, 31515488]; DAZAP2 [HPRD, HuRI, IntAct; PMID 16189514, 25416956, 32296183]; GORASP2 [HuRI, IntAct; PMID 25416956, 29892012, 32296183]; GSE1 [HuRI, IntAct; PMID 25416956, 29892012, 32296183]; HNRNPF [HuRI, IntAct; PMID 25416956, 32296183]; MAPK1IP1L [HPRD, IntAct; PMID 16189514, 25416956, 32814053]; NFKBID [HuRI, IntAct; PMID 25416956, 31515488, 32296183]; OIP5 [HuRI, IntAct; PMID 25416956, 32296183]; PLEKHB2 [HuRI, IntAct; PMID 25416956, 32296183]; RAD51D [HINT, IntAct; PMID 25910212, 25416956]; RBPMS [HPRD, IntAct; PMID 16189514, 25416956]; TLE5 [HuRI, InnateDB; PMID 25416956]; UBQLN4 [HPRD, SPIKE; PMID 16713569, 17145710]; USO1 [HINT, HPRD; PMID 33961781, 16189514]; VPS37C [HuRI, IntAct; PMID 25416956, 32296183]

Intercellular roles and location: intracellular

Target: C1orf94
Identifier: Q6P1W5
Protein name: Uncharacterized protein C1orf94